myxochelin B, myxochelin A, pseudochelin A biosynthetic gene cluster from Pseudoalteromonas piscicida (MIBiG BGC0002491)

Organism: Pseudoalteromonas piscicida (NCBI taxon 43662)
Biosynthetic class: NRPS, Type I
Locus: JXXW01000072.1, positions 1877-18906. Evidence linking the locus to the compound: Heterologous expression
Annotation: completeness unknown, quality questionable.

Compounds
- myxochelin B: SMILES NCC(CCCCNC(=O)C1=C(O)C(O)=CC=C1)NC(=O)C1=C(O)C(O)=CC=C1; database ids npatlas:NPA032737
- myxochelin A: SMILES C1=CC(=C(C(=C1)O)O)C(=O)NCCCC[C@@H](CO)NC(=O)C2=C(C(=CC=C2)O)O; database ids npatlas:NPA002219
- pseudochelin A: SMILES C1[C@@H](NC(=N1)C2=C(C(=CC=C2)O)O)CCCCNC(=O)C3=C(C(=CC=C3)O)O; database ids npatlas:NPA022869

Genes, in cluster order
- entE (TW75_20430, KJY85277.1): enterobactin synthase subunit E. predicted role: biosynthetic, additional; domain order AMP-binding; EC 2.7.7.58
- TW75_20435 (KJY85278.1): Isochorismatase. predicted role: biosynthetic, additional; domain order PP-binding
- TW75_20440 (KJY85279.1): long-chain fatty acid--CoA ligase. predicted role: biosynthetic; domain order Condensation_Starter - AMP-binding - PCP - TD
- TW75_20445 (KJY85280.1): Vibriobactin utilization protein ViuB. predicted role: other
- TW75_20450 (KJY85281.1): 2,3-dihydroxybenzoate-2,3-dehydrogenase. predicted role: biosynthetic; domain order PKS_KR
- TW75_20455 (KJY85282.1): glutamate-1-semialdehyde aminotransferase. predicted role: biosynthetic, additional; domain order Aminotran_3
- TW75_20460 (KJY85283.1): cytosine deaminase
- TW75_20465 (KJY85284.1): diguanylate cyclase. predicted role: transport
- TW75_20470 (KJY85285.1): transcriptional regulator. predicted role: regulatory
- TW75_20475 (KJY85286.1): Fe-regulated protein B. predicted role: transport
- TW75_20480 (KJY85287.1): isochorismate synthase. predicted role: biosynthetic; domains EntC

References: PMID 30217842